Reaction: AG-3-nitrotyrosine (MNXM162303) + 2-Aminobenzoyl-APhenylglycineK (MNXM165703) = 2-Aminobenzoyl-APhenylglycineKAG-3-nitrotyrosine (MNXM165704) + H2O (WATER)
Not balanced or not checked.
Compounds:
- AG-3-nitrotyrosine (MNXM162303; sabiorkM:26027)
- 2-Aminobenzoyl-APhenylglycineK (MNXM165703; sabiorkM:26079)
- 2-Aminobenzoyl-APhenylglycineKAG-3-nitrotyrosine (MNXM165704; sabiorkM:26080)
- H2O (WATER; mnx:WATER), H2O, charge 0, SMILES [H]O[H]

The same reaction in each source database:
- SABIO-RK: H2O + 2-Aminobenzoyl-APhenylglycineKAG-3-nitrotyrosine = AG-3-nitrotyrosine + 2-Aminobenzoyl-APhenylglycineK

Names: streptopain
EC numbers: 3.4.22.10 (streptopain)
Source identifiers: SABIO-RK 10919
MetaNetX MNXR130156
